YNCM0018C (SGD:S000006518)
GO-CAM causal activity model. Organism: Saccharomyces cerevisiae S288C.

Annotated activities:
- YNCM0018C acts in translational elongation [curator inference: PMID 9023104]
- YNCM0018C has triplet codon-amino acid adaptor activity [match to sequence model: PMID 9023104]
Other statements:
- YNCM0018C (located in cytosol) [curator inference: PMID 9023104]